A KEGG ortholog group

Pathways:
  Peroxisome - yeast (map04149)

The ortholog described above: peroxisome biogenesis protein 9
KEGG ortholog K28993
Symbol: PEX9
